Butanoate metabolism in Clostridioides difficile 630
Subsystem of Larocque2014 - Clostridium metabolic network reconstruction (BioModels MODEL1407050000), a genome-scale metabolic model of Clostridioides difficile 630. It holds 21 reactions.

- H+ + NADPH + crotonoyl-CoA → NADP+ + butanoyl-CoA in the cytosol. trans-2-enoyl-CoA reductase (NADP+) (EC 1.3.8.1), no gene assigned.
- butanoyl-CoA + acetate → acetyl-CoA + 2-butanoate in the cytosol. butanoyl-CoA:acetate CoA-transferase (EC 2.8.3.8), no gene assigned.
- ATP + 2-butanoate → ADP + butanoyl phosphate in the cytosol. butyrate kinase (EC 2.7.2.7), no gene assigned.
- acetyl-CoA + 4-hydroxybutyrate → acetate + 4-hydroxybutanoyl-CoA in the cytosol. acetyl-CoA:4-hydroxybutanoate CoA-transferase (EC 2.8.3.-), no gene assigned.
- 4-hydroxybutanoyl-CoA → H2O + vinylacetyl-CoA in the cytosol. 4-hydroxybutanoyl-CoA hydro-lyase (EC 4.2.1.120), no gene assigned.
- vinylacetyl-CoA → crotonyl-CoA in the cytosol. vinylacetyl-CoA delta3-delta2-isomerase (EC 5.3.3.3), no gene assigned.
- NADH + H+ + butanoyl-CoA → coenzyme A + NAD+ + butanal in the cytosol. butanal:NAD+ oxidoreductase (CoA-acylating) (EC 1.2.1.57), no gene assigned.
- NADH + H+ + butanal → NAD+ + n-butanol in the cytosol. oxidoreductase acting on the CH-OH group of donors with NAD+ as acceptor (EC 1.1.1.1), no gene assigned.
- H+ + butanal + NADPH → n-butanol + NADP+ in the cytosol. oxidoreductase acting on the CH-OH group of donors with NADP+ as acceptor (EC 1.1.1.-), no gene assigned.
- H+ + NADPH + butanoyl-CoA → coenzyme A + butanal + NADP+ in the cytosol. butanal:NADP+ oxidoreductase (CoA-acylating) (EC 1.2.1.57), no gene assigned.
- phosphate + butanoyl-CoA → coenzyme A + butanoyl phosphate in the cytosol. phosphate butyryltransferase (EC 2.3.1.19), no gene assigned.
- 2-acetolactate ⇌ CO2 + (R)-acetoin in the cytosol. acetolactate decarboxylase (EC 4.1.1.5), no gene assigned.
- (R)-acetoin ⇌ (S)-acetoin in the cytosol. (R)-acetoin racemase (EC 5.1.2.4), no gene assigned.
- H2O + CO2 → H+ + bicarbonate in the cytosol. carbonate hydro-lyase (EC 4.2.1.1), no gene assigned.
- NADP+ + (S)-3-hydroxybutanoyl-CoA ⇌ H+ + NADPH + acetoacetyl-CoA in the cytosol. (S)-3-hydroxybutanoyl-CoA:NADP+ oxidoreductase (EC 1.1.1.157), no gene assigned.
- NAD+ + (R)-3-hydroxybutanoate ⇌ NADH + H+ + acetoacetate in the cytosol. (R)-3-hydroxybutanoate:NAD+ oxidoreductase (EC 1.1.1.30), no gene assigned.
- 2-acetolactate + oxidized electron acceptor → diacetyl + reduced electron acceptor + CO2 in the cytosol. 2-acetolactate decarboxylation, no gene assigned.
- diacetyl + NADH + H+ → NAD+ + (S)-acetoin in the cytosol. (S)-acetoin:NAD+ oxidoreductase (EC 1.1.1.304), no gene assigned.
- diacetyl + NADH + H+ → NAD+ + (R)-acetoin in the cytosol. (R)-acetoin:NAD+ oxidoreductase (EC 1.1.1.303), no gene assigned.
- glutaconyl-CoA → CO2 + crotonyl-CoA in the cytosol. Glutaconyl-CoA carboxy-lyase (EC 4.1.1.70), no gene assigned.
- NADH + H+ + succinate semialdehyde ⇌ NAD+ + 4-hydroxybutyrate in the cytosol. succinate semialdehyde hydrogenase (EC 1.1.1.61), no gene assigned.